Ndufb2 (MGI:MGI:1915448)
Organism: Mus musculus
Type: Gene Ontology causal activity model

Annotated activities:
- Ndufb2 has no recorded molecular function [GO_REF:0000015]
Other statements:
- Ndufb2 (located in mitochondrion (part of brain)) [PMID 14651853]
- Ndufb2 (located in mitochondrion (part of heart)) [PMID 14651853]
- Ndufb2 (located in mitochondrion (part of liver)) [PMID 14651853]
- Ndufb2 (located in mitochondrion (part of metanephros)) [PMID 14651853]
- Ndufb2 (located in mitochondrion) [PMID 18614015]